isaxonine
Rattus norvegicus, Comparative Toxicogenomics Database, MeSH C020375

Effects on cell and tissue processes:
- isaxonine results in increased protein modification process, in Hepatocytes, Cell Membrane (PMID 2707734)
- isaxonine results in increased protein modification process, in Hepatocytes, Microsomes (PMID 2707734)
- Piperonyl Butoxide inhibits the reaction [isaxonine results in increased protein modification process], in Hepatocytes, Cell Membrane (PMID 2707734)
- Piperonyl Butoxide inhibits the reaction [isaxonine results in increased protein modification process], in Hepatocytes, Microsomes (PMID 2707734)
